NMT2 (Homo sapiens): relations recorded in Comparative Toxicogenomics Database

NMT2 is affected by 2,2',5,5'-tetrachlorobiphenyl [PMID 36804509]; Arsenic [PMID 25304211]; Arsenic Trioxide [PMID 20458559]; Bisphenol B [PMID 34186270]; Enterolactone [PMID 19167446]; FR900359 [PMID 37730182]; Lactic Acid [PMID 30851411]; Mercury [PMID 16823088]; S-(1,2-dichlorovinyl)-L-cysteine [PMID 35811015]; all-trans-retinoic acid [PMID 33167477]; aristolochic acid A [PMID 33212167]; benzo[a]pyrene [PMID 27901495]; bisphenol F [PMID 34186270]; cadmium atom [PMID 35301059]; cobalt dichloride [PMID 19320972]; copper(II) sulfate [PMID 19549813]; coumestrol [PMID 19167446]; cyclosporin A [PMID 20106945, 25562108]; leflunomide [PMID 28988120]; lipopolysaccharide [PMID 35811015]; nickel sulfate [PMID 22714537]; piroxicam [PMID 21858171]; potassium chromate [PMID 22714537]; quercetin [PMID 21632981, 35688186]; silicon dioxide [PMID 25351596, 25895662].
NMT2 is affected by trichostatin A [PMID 24935251]; urethane [PMID 28818685]; valproic acid [PMID 24935251, 29154799].